Organism: Neisseria meningitidis serogroup C (strain 053442)

Sub-pathway: 3-deoxy-D-manno-octulosonate from D-ribulose 5-phosphate
Step 2 of 3: 2-dehydro-3-deoxyphosphooctonate aldolase, gene kdsA (NMCC_1196), UniProt A9LZL2, EC 2.5.1.55
  D-arabinose 5-phosphate + phosphoenolpyruvate + H2O = 3-deoxy-alpha-D-manno-2-octulosonate-8-phosphate + phosphate [RHEA:14053]
  Location: Cytoplasm
  Evidence for the pathway: by sequence model

Pathway: 3-deoxy-D-manno-octulosonate biosynthesis (carbohydrate biosynthesis) in Neisseria meningitidis serogroup C (strain 053442).
